Possible Homo sapiens genes, matched automatically to the figure's text: WDTC1

Caption: Figure 1. Sources of ATP production. Glucose is metabolized to pyruvate via the glycolytic pathway. Pyruvate (and free fatty acids) enter the mitochondria where they are converted to acetyl CoA. This enters the Krebs cycle that, via NADH and FADH2, donates electrons to Complexes I and II of the electron transport chain, respectively. The electrons pass down the chain to Complex III and thence to Complex IV, where oxygen is the terminal electron acceptor. Protons cross the mitochondrial membrane and, in so doing, create an electrochemical gradient to enable ATP synthase to generate ATP from ADP. The ATP is then transported to the cytosol to fuel energy-requiring cellular processes. A relatively small amount of ATP is also produced by glycolysis and the Krebs cycle.
Paper: The role of mitochondrial dysfunction in sepsis-induced multi-organ failure. Mervyn Singer. Virulence. 2014 Jan 1;5(1):66-72. PMC3916385, F1
Pathway figure: The role of mitochondrial dysfunction in sepsis-induced multi-organ failure
